Protoheme biosynthesis in Cupriavidus pinatubonensis (strain JMP 134 / LMG 1197) (Cupriavidus necator (strain JMP 134))

Class: Porphyrin-containing compound metabolism

Sub-pathway: protoheme from protoporphyrin-IX
Step 1 of 1: Ferrochelatase, gene hemH (Reut_A1037), UniProt Q473L7, EC 4.98.1.1
  heme b + 2 H(+) = protoporphyrin IX + Fe(2+) [RHEA:22584]
  Location: Cytoplasm
  Evidence for the pathway: by sequence model
